Biosynthetic pathway of D-tocotrienol in Y
Combined metabolic and enzymatic engineering for de novo biosynthesis of δ-tocotrienol in Yarrowia lipolytica. Jinbo Xiang, et al. Synth Syst Biotechnol. 2025 Sep;10(3). PMC12002712, F1

Biosynthetic pathway of δ-tocotrienol in Y. lipolytica.The δ-tocotrienol biosynthetic pathway is divided into three modules: the shikimate pathway (pink box), MVA pathway (beige box) and δ-tocotrienol biosynthesis pathway (blue box). Enzymes and intermediates involved include: ARO3, 3-deoxy-7-phosphoheptulonate synthase; ARO4, 3-deoxy-7-phosphoheptulonate syn-thase; ARO1, pentafunctional AROM polypeptide; ARO7, chorismite mutase; ARO8, aromatic aminotransferase I; ARO9, aromatic aminotransferase II; ERG10, acetyl-CoA C-acetyltransferase; ERG13, 3-hydroxy-3-methylglutaryl-CoA (HMG-CoA) synthase; tHMG1, truncated HMG-CoA reductase; ERG12, mevalonate kinase; ERG8, phosphomevalonate kinase; ERG19, diphosphomevalonate decarboxylase; IDI1, isopentenyl diphosphate delta-isomerase; ERG20, farnesyl pyrophosphate synthetase; GGPS, geranylgeranyl diphosphate synthase; HPD, hydroxyphenylpyruvate dioxygenase; HPT, homogentisate phytyl transferase; VTE1, tocopherol cyclase; G6P, glucose-6-phosphate; 6PGL, 6-phosphoglucono-δ-lactone; Ru5P, ribulose 5-phosphate; R5P, ribose-5-phosphate; Xu5P, d-xylulose 5-phosphate; G3P, 3-phosphoglycerate; S7P, sedoheptulose-7-phosphate; F6P, fructose-6-phosphate; F-1,6BP, fructose-1,6-bisphosphate; PEP, phosphoenolpyruvate; E4P, erythrose-4-phosphate; DAHP, 3-deoxy-arabino-heptulonate-7-phosphate; 4-HPP, 4-hydroxyphenylpyruvate; IPP, isopentenyl diphosphate; DMAPP, dimethylallyl diphosphate; GPP, geranyl pyrophosphate; FPP, farnesyl diphosphate; GGPP, geranylgeranyl pyrophosphate; HGA, homogentisic acid; MGGBQ, 2-methyl-6-geranylgeranyl benzoquinol

Candidate Homo sapiens genes, from OCR of the figure and alias matching: HPD, HPT, KLHL27, IDI1
